Regulon: NikR regulon
Species: Desulfovibrio vulgaris str. Miyazaki F
Database: RegPrecise 3
Biological process: Nickel homeostasis
Effector: Nickel ion, (Ni2+)
Regulator family: NikR
Regulator locus tag: DvMF_1320
Regulog: NikR - Desulfovibrionales
Regulator type: Transcription factor
Regulation mode: repressor
Size: 4 genes in 3 operons
Method: comparative genomics reconstruction; positions are relative to the first gene's start codon

Regulated operons:
- hysB-hysA. Site: GTAACAC-(13)-ATAACAC at -244 (score 6.8). Genes: hysB (DvMF_0274): [Ni/Fe] hydrogenase, group 1, small subunit; hysA (DvMF_0273): [Ni/Fe] hydrogenase, group 1, large subunit; selenocysteine-containing.
- nikD. Site: GCAACAC-(13)-GTGACCC at -265 (score 5.4). Genes: nikD (DvMF_2398): Nickel transport ATP-binding protein NikD (TC 3.A.1.5.3).
- nikK. Site: GTGACAC-(13)-GTGTAAC at -89 (score 6.8). Genes: nikK (DvMF_2859): Additional periplasmic component NikK of nickel ECF transporter.
